2-alkenal reductase [NAD(P)(+)]
Rhea reaction RHEA:13733

Enzyme classification: EC 1.3.1.74, 2-alkenal reductase [NAD(P)(+)]
Equation: an n-alkanal + NAD(+) = an alk-2-enal + NADH + H(+)
Left side:
- an n-alkanal [n-alkanal]: CHEBI:12834; formula C3H5OR, charge 0; SMILES *CCC=O
- NAD(+) [NAD(1−)]: CHEBI:57540; formula C21H26N7O14P2, charge -1; SMILES NC(=O)c1ccc[n+]([C@@H]2O[C@H](COP(=O)([O-])OP(=O)([O-])OC[C@H]3O[C@@H](n4cnc5c(N)ncnc54)[C@H](O)[C@@H]3O)[C@@H](O)[C@H]2O)c1
Right side:
- an alk-2-enal [n-alk-2-enal]: CHEBI:13757; formula C3H3OR, charge 0; SMILES *C=CC=O
- NADH [NADH(2−)]: CHEBI:57945; formula C21H27N7O14P2, charge -2; SMILES NC(=O)C1=CN([C@@H]2O[C@H](COP(=O)([O-])OP(=O)([O-])OC[C@H]3O[C@@H](n4cnc5c(N)ncnc54)[C@H](O)[C@@H]3O)[C@@H](O)[C@H]2O)C=CC1
- H(+) [hydron]: CHEBI:15378; formula H, charge 1; SMILES [H+]
Reaction SMILES (left to right): *CCC([H])=O.NC(=O)C1=CC=C[N+]([C@@H]2O[C@H](COP(=O)([O-])OP(=O)([O-])OC[C@H]3O[C@@H](N4C=NC5=C4N=CN=C5N)[C@H](O)[C@@H]3O)[C@@H](O)[C@H]2O)=C1>>*C=CC([H])=O.NC(=O)C1=CN([C@@H]2O[C@H](COP(=O)([O-])OP(=O)([O-])OC[C@H]3O[C@@H](N4C=NC5=C4N=CN=C5N)[C@H](O)[C@@H]3O)[C@@H](O)[C@H]2O)C=CC1.[H+]
Status: approved, chemically balanced.
Cross-references: MetaCyc RXN-11696; KEGG R07349

Enzymes curated in Swiss-Prot (2 proteins, 1 organisms):
- Arabidopsis thaliana (Mouse-ear cress): AER, NADPH-dependent oxidoreductase 2-alkenal reductase (Q39172; experimental; PMID:12514241, PMID:16299173, PMID:17028190, PMID:26678323); P2, NADP-dependent alkenal double bond reductase P2 (Q39173)

Literature: PMID:11524419, PMID:12514241, PMID:16299173
